PCV2-induced apoptosis
Regulation of Apoptosis During Porcine Circovirus Type 2 Infection. Yuhong Pan, et al. Front Microbiol. 2018;9:2086. PMC6131304, FIGURE 3

Summarizes multiply host cellular signaling pathways involved in regulating PCV2-induced apoptosis. First, PCV2 infection can activate PERK via PERK-eIF2α-ATF4-CHOP axis and then induce apoptosis, it can further activate JNK/p38 by activating the ASK1 pathway to ultimately promote apoptosis, whereas P13K/AKT plays an opposite role. Second, it can activate Cyt C and caspase-3 via the IP3R-1-Ca2+-PITC and NFκB-p53 pathways to activate apoptosis. In addition, PCV2 infection may activate caspase-8 via the Fas/FasL axis of the death receptor pathway to promote apoptosis.

Possible Homo sapiens genes, matched automatically to the figure's text: FAS, EIF2A, ATF4, ATF2
